# YdcR regulon

Organism: Pseudomonas putida KT2440
Source: RegPrecise 3
Regulator type: Transcription factor
Size: 2 genes in 1 operons
Method: comparative genomics reconstruction; positions are relative to the first gene's start codon

Regulated operons:
Operon COG0348-ydcR
  Site: ATCTGATATGGTTTT-(9)-ATCTGAACCTGTGCT at -98 (score 8.8)
  COG0348 (PP3543): Polyferredoxin
  ydcR (PP3544): Transcriptional regulator, GntR family

Regulator family: GntR/MocR
Regulator locus tag: PP3544
Regulog: YdcR - Pseudomonadaceae
